lrrc24 (ZFIN:ZDB-GENE-060503-496)
Organism: Danio rerio
Type: Gene Ontology causal activity model

Annotated activities:
- lrrc24 has protein binding [physical interaction: PMID 19765300]